Compound: Resveratrol
KEGG compound C03582
Also called: 3,4',5-Trihydroxystilbene; trans-Resveratrol

Properties
Formula: C14H12O3
Exact mass: 228.0786
Mol weight: 228.24

Reactions
3 Malonyl-CoA + p-Coumaroyl-CoA <=> 4 CoA + Resveratrol + 4 CO2 (R01614, EC 2.3.1.95)
Resveratrol <=> Piceatannol (R04257, EC 1.14.-.-)
S-Adenosyl-L-methionine + Resveratrol <=> S-Adenosyl-L-homocysteine + 3-Methoxy-4',5-dihydroxy-trans-stilbene (R09870, EC 2.1.1.240)
2 S-Adenosyl-L-methionine + Resveratrol <=> 2 S-Adenosyl-L-homocysteine + Pterostilbene (R09872, EC 2.1.1.240)
S-Adenosyl-L-methionine + Resveratrol <=> S-Adenosyl-L-homocysteine + 4'-O-Methyl-trans-resveratrol (R13428, EC 2.1.1.399)

Pathways
Stilbenoid, diarylheptanoid and gingerol biosynthesis (map00945)
Biosynthesis of phenylpropanoids (map01061)
Biosynthesis of secondary metabolites (map01110)
Longevity regulating pathway (map04211)
Longevity regulating pathway - worm (map04212)

Classification
Lipids > PK  Polyketides > PK13 Aromatic polyketides > PK1309 Diphenyl ethers, biphenyls, dibenzyls and stilbenes
Phytochemical compounds > Shikimate / acetate-malonate pathway derived compounds > Stilbenoids > Stilbenes
Secondary metabolites in pathway maps [br08011.html] > Biosynthetic pathways and modules of secondary metabolites
Dietary phytochemicals [br08012.html] > Other phytochemicals

Cross-references
CAS: 501-36-0
PubChem: 6374
LIPIDMAPS: LMPK13090005
KNApSAcK: C00002903 C00044435
PDB-CCD: STL[PDBj]
NIKKAJI: J11.775G
